ZSCAN30: innate immunity interactions
Curated in InnateDB. Organism: Homo sapiens.

ZNF397 interacts with ZSCAN30 (physical association). anti tag coimmunoprecipitation, epithelial cell, embryonic kidney cell line, PMID 26186194
ZNF434 interacts with ZSCAN30 (physical association). anti tag coimmunoprecipitation, epithelial cell, embryonic kidney cell line, PMID 26186194
ZNF444 interacts with ZSCAN30 (physical association). anti tag coimmunoprecipitation, epithelial cell, embryonic kidney cell line, PMID 26186194
ZSCAN20 interacts with ZSCAN30 (physical association). anti tag coimmunoprecipitation, epithelial cell, embryonic kidney cell line, PMID 26186194